EC 3.4.21.27: coagulation factor XIa (BRENDA) (part 3 of 7)
Reaction: Selective cleavage of Arg-/-Ala and Arg-/-Val bonds in factor IX to form factor IXa

Inhibitors (-) (continued):
- methyl [(5S)-5-([(2E)-3-[5-chloro-2-(1H-tetrazol-1-yl)phenyl]prop-2-enoyl]amino)-5,6,11,12,13,14-hexahydro-3H-1,4-(azeno)-7,10-etheno-3-benzazacyclohexadecin-16-yl]carbamate; Homo sapiens [Wang 2017]
- methyl [(7E)-5-([(2E)-3-[5-chloro-2-(1H-tetrazol-1-yl)phenyl]prop-2-enoyl]amino)-3,5,6,9,10,11-hexahydro-1,4-(azeno)-3-benzazacyclotridecin-13-yl]carbamate; Homo sapiens [Cho 2013]
- methyl [(9S)-12-chloro-9-([(2E)-3-[5-chloro-2-(1H-tetrazol-1-yl)phenyl]prop-2-enoyl]amino)-3-oxo-1,2,3,8,9,11-hexahydro-13,10-(azeno)-4,7-etheno-2,11-benzodiazacyclopentadecin-16-yl]carbamate; Homo sapiens [Wang 2017]
- methyl [(9S)-9-([(2E)-3-[5-chloro-2-(1H-tetrazol-1-yl)phenyl]prop-2-enoyl]amino)-3-oxo-1,2,3,8,9,11-hexahydro-13,10-(azeno)-4,7-etheno-2,11-benzodiazacyclopentadecin-16-yl]carbamate; Homo sapiens [Wang 2017]
- methyl [1-(N-[(2E)-3-[5-chloro-2-(1H-tetrazol-1-yl)phenyl]prop-2-enoyl]-L-phenylalanyl)-1,2,3,4-tetrahydroquinolin-6-yl]carbamate; Homo sapiens [Cho 2013]
- methyl [10-chloro-7-([(2E)-3-[5-chloro-2-(1H-tetrazol-1-yl)phenyl]prop-2-enoyl]amino)-2-(trifluoromethyl)-1,2,3,4,5,6,7,9-octahydro-11,8-(azeno)-1,9-benzodiazacyclotridecin-14-yl]carbamate; Homo sapiens [Cho 2013]
- methyl [2-(4-chloro-1-methyl-1H-pyrazol-3-yl)-7-([(2E)-3-[5-chloro-2-(1H-tetrazol-1-yl)phenyl]prop-2-enoyl]amino)-10-methyl-1,2,3,4,5,6,7,9-octahydro-11,8-(azeno)-1,9-benzodiazacyclotridecin-14-yl]carbamate; Homo sapiens [Cho 2013]
- methyl [7-([(2E)-3-[5-chloro-2-(1H-tetrazol-1-yl)phenyl]prop-2-enoyl]amino)-2-(3-methyloxetan-3-yl)-1,2,3,4,5,6,7,9-octahydro-11,8-(azeno)-1,9-benzodiazacyclotridecin-14-yl]carbamate; Homo sapiens [Cho 2013]
- methyl [7-([(2E)-3-[5-chloro-2-(1H-tetrazol-1-yl)phenyl]prop-2-enoyl]amino)-2-oxo-1,2,3,4,5,6,7,9-octahydro-11,8-(azeno)-1,9-benzodiazacyclotridecin-14-yl]carbamate; Homo sapiens [Cho 2013]
- methyl [7-([(2E)-3-[5-chloro-2-(1H-tetrazol-1-yl)phenyl]prop-2-enoyl]amino)-3,3-difluoro-4-oxo-1,2,3,4,5,6,7,9-octahydro-11,8-(azeno)-1,5,9-benzotriazacyclotridecin-14-yl]carbamate; Homo sapiens [Cho 2013]
- N-(3-amino-1H-indol-6-yl)-Nalpha-([[5-chloro-2-(1H-tetrazol-1-yl)phenyl]sulfinyl]acetyl)-L-phenylalaninamide; Homo sapiens [Cho 2013]
- N-[(1S)-1-[4-(3-amino-1H-indazol-6-yl)-5-chloro-1H-imidazol-2-yl]-2-phenylethyl]-1-(3-aminopropyl)cyclohexanecarboxamide; Homo sapiens [Pinto 2015]
- N-[(1S)-1-[4-(3-amino-1H-indazol-6-yl)-5-chloro-1H-imidazol-2-yl]-2-phenylethyl]-2,6-difluoro-4-methoxybenzamide; Homo sapiens [Pinto 2015]
- N-[(1S)-1-[4-(3-amino-1H-indazol-6-yl)-5-chloro-1H-imidazol-2-yl]-2-phenylethyl]-2-fluoro-4-methoxybenzamide; Homo sapiens [Pinto 2015]
- N-[(1S)-1-[4-(3-amino-1H-indazol-6-yl)-5-chloro-1H-imidazol-2-yl]-2-phenylethyl]-2-fluoro-4-methylbenzamide; Homo sapiens [Pinto 2015]
- N-[(1S)-1-[4-(3-amino-1H-indazol-6-yl)-5-chloro-1H-imidazol-2-yl]-2-phenylethyl]-4-(aminomethyl)-2-fluorobenzamide; Homo sapiens [Pinto 2015]
- N-[(1S)-1-[4-(3-amino-1H-indazol-6-yl)-5-chloro-1H-imidazol-2-yl]-2-phenylethyl]-4-(aminomethyl)benzamide; Homo sapiens [Pinto 2015]
- N-[(1S)-1-[4-(3-amino-1H-indazol-6-yl)-5-chloro-1H-imidazol-2-yl]-2-phenylethyl]-4-methylbenzamide; Homo sapiens [Pinto 2015]
- N-[(1S)-1-[4-(3-amino-1H-indazol-6-yl)-5-chloro-1H-imidazol-2-yl]-2-phenylethyl]-5-chloro-2-fluorobenzamide; Homo sapiens [Pinto 2015]
- N-[(1S)-1-[4-(3-amino-1H-indazol-6-yl)-5-chloro-1H-imidazol-2-yl]-2-phenylethyl]-N2-[5-chloro-2-(1H-pyrazol-1-yl)phenyl]glycinamide; Homo sapiens [Pinto 2015]
- N-[(1S)-1-[4-(3-amino-1H-indazol-6-yl)-5-chloro-1H-imidazol-2-yl]-2-phenylethyl]-N2-[5-chloro-2-(1H-tetrazol-1-yl)phenyl]glycinamide; Homo sapiens [Pinto 2015]
- N-[(1S)-1-[4-(3-amino-1H-indazol-6-yl)-5-chloro-1H-imidazol-2-yl]-2-phenylethyl]-N2-[5-chloro-2-(4H-1,2,4-triazol-4-yl)phenyl]glycinamide; Homo sapiens [Pinto 2015]
- N-[(1S)-1-[4-(3-amino-1H-indazol-6-yl)-5-chloro-1H-imidazol-2-yl]-2-phenylethyl]benzene-1,4-dicarboxamide; Homo sapiens [Pinto 2015]
- N-[(1S)-1-[[(1S)-4-carbamimidamido-1-(1,3-thiazol-2-ylcarbonyl)butyl]carbamoyl]-2,2-dimethylpropyl]-N2-[(3,4-dichlorobenzyl)carbamoyl]-L-leucinamide; Homo sapiens [Lin 2006]
- N-[(1S)-1-[[(1S)-4-carbamimidamido-1-(1,3-thiazol-2-ylcarbonyl)butyl]carbamoyl]-2-methylpropyl]-N2-[(2,4-dichlorobenzyl)carbamoyl]-L-leucinamide; Homo sapiens [Lin 2006]
- N-[(1S)-1-[[(1S)-4-carbamimidamido-1-(1,3-thiazol-2-ylcarbonyl)butyl]carbamoyl]-2-methylpropyl]-N2-[(3,4-dichlorobenzyl)carbamoyl]-L-leucinamide; Homo sapiens [Lin 2006]
- N-[(1S)-1-[[(1S)-4-carbamimidamido-1-(1,3-thiazol-2-ylcarbonyl)butyl]carbamoyl]-2-methylpropyl]-N2-[(4-chlorobenzyl)carbamoyl]-L-leucinamide; Homo sapiens [Lin 2006]
- N-[(1S)-1-[[(1S)-4-carbamimidamido-1-(1,3-thiazol-2-ylcarbonyl)butyl]carbamoyl]-2-methylpropyl]-Nalpha-([[(3,4-dichlorobenzyl)carbamoyl]amino]methyl)-L-phenylalaninamide; Homo sapiens [Lin 2006]
- N-[(1S)-1-[[(1S)-4-carbamimidamido-1-(1,3-thiazol-2-ylcarbonyl)butyl]carbamoyl]-2-methylpropyl]-Nalpha-([[(3,4-dichlorophenyl)sulfonyl]amino]methyl)-L-phenylalaninamide; Homo sapiens [Lin 2006]
- N-[(1S)-1-[[(1S)-4-carbamimidamido-1-(1,3-thiazol-2-ylcarbonyl)butyl]carbamoyl]-2-methylpropyl]-Nalpha-([[(4-fluorobenzyl)carbamoyl]amino]methyl)-L-phenylalaninamide; Homo sapiens [Lin 2006]
- N-[(1S)-1-[[(1S)-4-carbamimidamido-1-(1,3-thiazol-2-ylcarbonyl)butyl]carbamoyl]-2-methylpropyl]-Nalpha-[[(furan-2-ylacetyl)amino]methyl]-L-phenylalaninamide; Homo sapiens [Lin 2006]
- N-[(1S)-1-[[(1S)-4-carbamimidamido-1-(1,3-thiazol-2-ylcarbonyl)butyl]carbamoyl]-2-methylpropyl]-Nalpha-[[(furan-2-ylcarbonyl)amino]methyl]-L-phenylalaninamide; Homo sapiens [Lin 2006]
- N-[(1S)-1-[[(1S)-4-carbamimidamido-1-(1,3-thiazol-2-ylcarbonyl)butyl]carbamoyl]-2-methylpropyl]-Nalpha-[[(phenylcarbamoyl)amino]methyl]-L-phenylalaninamide; Homo sapiens [Lin 2006]
- N-[(1S)-1-[[(1S)-4-carbamimidamido-1-(1,3-thiazol-2-ylcarbonyl)butyl]carbamoyl]propyl]-N2-[(3,4-dichlorobenzyl)carbamoyl]-L-leucinamide; Homo sapiens [Lin 2006]
- N-[(1S)-2-[[(1S)-4-carbamimidamido-1-(1,3-thiazol-2-ylcarbonyl)butyl]amino]-1-cyclohexyl-2-oxoethyl]-N2-[(3,4-dichlorobenzyl)carbamoyl]-L-leucinamide; Homo sapiens [Lin 2006]
- N-[(2S)-1-([2-[5-chloro-2-(1H-tetrazol-1-yl)phenyl]ethyl]amino)-1-oxo-3-phenylpropan-2-yl]-2,5-dioxo-2,3,4,5-tetrahydro-1H-1,4-benzodiazepine-7-carboxamide; Homo sapiens [Cho 2013]
- N-[(2S)-1-([2-[5-chloro-2-(1H-tetrazol-1-yl)phenyl]ethyl]amino)-1-oxo-3-phenylpropan-2-yl]-3-oxo-3,4-dihydro-2H-1,4-benzothiazine-7-carboxamide; Homo sapiens [Fradera 2012, Cho 2013]
- N-[(2S)-1-([2-[5-chloro-2-(1H-tetrazol-1-yl)phenyl]ethyl]amino)-1-oxo-3-phenylpropan-2-yl]-4-hydroxy-2-oxo-1,2,3,4-tetrahydroquinoline-6-carboxamide; Homo sapiens [Cho 2013]
- N-[(3,4-dichlorobenzyl)carbamoyl]-L-leucyl-N-[(1S)-4-carbamimidamido-1-(1,3-thiazol-2-ylcarbonyl)butyl]-L-phenylalaninamide; Homo sapiens [Lin 2006]
- N-[2-[5-chloro-2-(1H-tetrazol-1-yl)phenyl]ethyl]-Na-(imidazo[1,2-a]pyrimidin-2-ylcarbonyl)-L-phenylalaninamide; Homo sapiens [Cho 2013]
- N-[2-[5-chloro-2-(1H-tetrazol-1-yl)phenyl]ethyl]-Nalpha-(1H-indazol-3-ylcarbonyl)-L-phenylalaninamide; Homo sapiens [Cho 2013]
- N-[[5-chloro-2-(prop-2-en-1-yl)-1H-indol-3-yl]methyl]-N2-[(2R)-2-cyclohexyl-2-(pent-4-enoylamino)acetyl]-L-leucinamide; Homo sapiens [Hanessian 2010]
- N-[[5-chloro-2-(prop-2-en-1-yl)-1H-indol-3-yl]methyl]-N2-[(2R)-2-cyclohexyl-2-[[(2S)-2-phenylpent-4-enoyl]amino]acetyl]-L-leucinamide; Homo sapiens [Hanessian 2010]
- N2-(benzylcarbamoyl)-N-[(1S)-1-[[(1S)-4-carbamimidamido-1-(1,3-thiazol-2-ylcarbonyl)butyl]carbamoyl]-2-methylpropyl]-L-leucinamide; Homo sapiens [Lin 2006]
- N2-[(benzyloxy)carbonyl]-N-[(1S)-1-[[(1S)-4-carbamimidamido-1-(1,3-thiazol-2-ylcarbonyl)butyl]carbamoyl]-2-methylpropyl]-L-leucinamide; Homo sapiens [Lin 2006]
- N2-[[(1R)-1-(4-bromophenyl)ethyl]carbamoyl]-N1-[(1S)-1-[[(1S)-4-carbamimidamido-1-(1,3-thiazol-2-ylcarbonyl)butyl]carbamoyl]-2-methylpropyl]-L-aspartamide; Homo sapiens [Lin 2006]
- N2-[[1-(4-bromophenyl)ethyl]carbamoyl]-N-[(1S)-1-[[(1S)-4-carbamimidamido-1-(1,3-thiazol-2-ylcarbonyl)butyl]carbamoyl]-2-methylpropyl]-L-leucinamide; Homo sapiens [Lin 2006]
- N2-acetyl-N-[(1S)-1-[[(1S)-4-carbamimidamido-1-(1,3-thiazol-2-ylcarbonyl)butyl]carbamoyl]-2-methylpropyl]-L-leucinamide; Homo sapiens [Lin 2006]
- Na-[(2E)-3-[5-chloro-2-(1H-tetrazol-1-yl)phenyl]prop-2-enoyl]-3-fluoro-N-[4-(1H-tetrazol-5-yl)phenyl]-L-phenylalaninamide; Homo sapiens [Cho 2013]
- Na-[(2E)-3-[5-chloro-2-(1H-tetrazol-1-yl)phenyl]prop-2-enoyl]-N-[4-(1H-tetrazol-5-yl)phenyl]-L-phenylalaninamide; Homo sapiens [Cho 2013]
- Na-[[(1R)-1-(4-bromophenyl)ethyl]carbamoyl]-N2-[(1S)-1-[[(1S)-4-carbamimidamido-1-(1,3-thiazol-2-ylcarbonyl)butyl]carbamoyl]-2-methylpropyl]-L-tyrosinamide; Homo sapiens [Lin 2006]
- Nalpha-[(2E)-3-[5-chloro-2-(1H-tetrazol-1-yl)phenyl]prop-2-enoyl]-N-(1,2,3,4-tetrahydroisoquinolin-6-yl)-L-phenylalaninamide; Homo sapiens [Cho 2013]
- Nalpha-[(2E)-3-[5-chloro-2-(1H-tetrazol-1-yl)phenyl]prop-2-enoyl]-N-(1-oxo-2,3-dihydro-1H-isoindol-5-yl)-L-phenylalaninamide; Homo sapiens [Cho 2013]
- Nalpha-[(2E)-3-[5-chloro-2-(1H-tetrazol-1-yl)phenyl]prop-2-enoyl]-N-(2-oxoazepan-3-yl)-L-phenylalaninamide; Homo sapiens [Cho 2013]
- Nalpha-[(2E)-3-[5-chloro-2-(1H-tetrazol-1-yl)phenyl]prop-2-enoyl]-N-(6-fluoro-1,3-benzothiazol-2-yl)-L-phenylalaninamide; Homo sapiens [Cho 2013]
- Nalpha-[(2E)-3-[5-chloro-2-(1H-tetrazol-1-yl)phenyl]prop-2-enoyl]-N-[4-[(methoxycarbonyl)amino]cyclohexyl]-L-phenylalaninamide; Homo sapiens [Cho 2013]
- Nalpha-[[(1R)-1-(4-bromophenyl)ethyl]carbamoyl]-N-[(1S)-1-[[(1S)-4-carbamimidamido-1-(1,3-thiazol-2-ylcarbonyl)butyl]carbamoyl]-2-methylpropyl]-L-tryptophanamide; Homo sapiens [Lin 2006]
- nexin-2 heparin potentiates the inhibition; Homo sapiens [Zhang 1997]
- p-aminobenzamidine; Homo sapiens [Ogawa 2005]
- PN-2; Homo sapiens [Ge 2018]
- protease hexin II; Homo sapiens [Jin 2005b]
- protease nexin 2; Homo sapiens [Su 2011]
- protease nexin 2 (activated platelet surface has littlke or no direct effect on the rate of factor IX activation by factor Xia and the reaction proceeds at uninhibited rates when protease nexin 2 is present. Factor Xia-catalyzed FIX activation is completely inhibited by protease nexin 2 in solution or in the presence of umbilical vein endothelial cells); Homo sapiens [Baird 2002]
- protease nexin 2 (the major interactions required for factor XIa inhibition are localized to the catalytic domain of factor XIa and the Kunitz domain of protease nexin II); Homo sapiens [Badellino 2000]
- protease nexin-2 (highly specific and potent inhibitor of FXIa, is about 775fold more potent than basic pancreatic trypsin inhibitor in FXIa inhibition, provides single-step slow equilibration inhibition); Homo sapiens [Navaneetham 2010]
- protease nexin-2 mutant F34A; Homo sapiens [Navaneetham 2010]
- protease nexin-2 mutant M17A; Homo sapiens [Navaneetham 2010]
- protease nexin-2 mutant P13A; Homo sapiens [Navaneetham 2010]
- protease nexin-2 mutant R15K; Homo sapiens [Navaneetham 2010]
- protease nexin-2 mutant R20A; Homo sapiens [Navaneetham 2010]
- protease nexin-2 mutant S19A; Homo sapiens [Navaneetham 2010]
- protein Z dependent protease inhibitor; Homo sapiens [Rezaie 2006]
- S-2366 noncompetitive inhibition versus factor IX; Homo sapiens [Sinha 2007]
- serpins (inhibition of autolysis of fXIa); Homo sapiens [Rezaie 2006]
- sodium 2-([[3-(ethoxycarbonyl)-6-methoxy-2-methyl-1-benzofuran-5-yl]oxy]methyl)-6-methoxy-3-(methoxycarbonyl)-1-benzofuran-5-yl sulfate; Homo sapiens [Argade 2014]
- sodium 2-[[(3-carboxy-6-methoxy-2-methyl-1-benzofuran-5-yl)oxy]methyl]-3-(ethoxycarbonyl)-6-methoxy-1-benzofuran-5-yl sulfate; Homo sapiens [Argade 2014]
- sodium 3-(ethoxycarbonyl)-2-([[3-(ethoxycarbonyl)-6-methoxy-2-methyl-1-benzofuran-5-yl]oxy]methyl)-6-(propan-2-yloxy)-1-benzofuran-5-yl sulfate; Homo sapiens [Argade 2014]
- sodium 3-(ethoxycarbonyl)-2-([[3-(ethoxycarbonyl)-6-methoxy-2-methyl-1-benzofuran-5-yl]oxy]methyl)-6-methoxy-1-benzofuran-5-yl sulfate; Homo sapiens [Argade 2014]
- sodium 3-(ethoxycarbonyl)-6-methoxy-2-[([6-methoxy-2-methyl-3-[(prop-2-en-1-yloxy)carbonyl]-1-benzofuran-5-yl]oxy)methyl]-1-benzofuran-5-yl sulfate; Homo sapiens [Argade 2014]
- sodium 6-ethoxy-3-(ethoxycarbonyl)-2-([[3-(ethoxycarbonyl)-6-methoxy-2-methyl-1-benzofuran-5-yl]oxy]methyl)-1-benzofuran-5-yl sulfate (most potent inhibitor); Homo sapiens [Argade 2014]
- sodium 6-methoxy-3-(methoxycarbonyl)-2-([[6-methoxy-3-(methoxycarbonyl)-2-methyl-1-benzofuran-5-yl]oxy]methyl)-1-benzofuran-5-yl sulfate; Homo sapiens [Argade 2014]
- sulfated pentagalloyl beta-D-glucopyranoside; Homo sapiens [Al-Horani 2015]
- trans-4-(aminomethyl)-N-((S)-1-(4-(3-cyanophenyl)-1H-imidazol-2-yl)-2-phenylethyl)cyclohexanecarboxamide; Homo sapiens [Hangeland 2014]
- trans-4-(aminomethyl)-N-((S)-1-(4-(4-cyanophenyl)-1H-imidazol-2-yl)-2-phenylethyl)cyclohexanecarboxamide; Homo sapiens [Hangeland 2014]
- trans-4-(aminomethyl)-N-((S)-1-(5-oxo-1-phenyl-4,5-dihydro-1H-1,2,4-triazol-3-yl)-2-phenylethyl)cyclohexanecarboxamide; Homo sapiens [Hangeland 2014]
- trans-4-(aminomethyl)-N-((S)-2-phenyl-1-(2-phenyl-1H-imidazol-4-yl)ethyl)cyclohexanecarboxamide; Homo sapiens [Hangeland 2014]
- trans-4-(aminomethyl)-N-((S)-2-phenyl-1-(3-phenyl-1H-1,2,4-triazol-5-yl)ethyl)cyclohexanecarboxamide; Homo sapiens [Hangeland 2014]
- trans-4-(aminomethyl)-N-((S)-2-phenyl-1-(3-phenyl-1H-pyrazol-5-yl)ethyl)cyclohexanecarboxamide; Homo sapiens [Hangeland 2014]
- trans-4-(aminomethyl)-N-((S)-2-phenyl-1-(4-(4-sulfamoylphenyl)-1H-imidazol-2-yl)ethyl)cyclohexanecarboxamide; Homo sapiens [Hangeland 2014]
- trans-4-(aminomethyl)-N-((S)-2-phenyl-1-(4-phenyl-1H-imidazol-2-yl)ethyl)cyclohexanecarboxamide; Homo sapiens [Hangeland 2014]
- trans-4-(aminomethyl)-N-((S)-2-phenyl-1-(5-phenyloxazol-2-yl)ethyl)cyclohexanecarboxamide; Homo sapiens [Hangeland 2014]
- trans-4-(aminomethyl)-N-[1-(1-methyl-6-oxo-4-phenyl-1,6-dihydropyridin-2-yl)-2-phenylethyl]cyclohexanecarboxamide; Homo sapiens [Corte 2015]
- trans-4-(aminomethyl)-N-[1-(1-oxido-2-phenylpyridin-4-yl)-2-phenylethyl]cyclohexanecarboxamide; Homo sapiens [Corte 2015]
- trans-4-(aminomethyl)-N-[1-(1-oxido-4-phenylpyridin-2-yl)-2-phenylethyl]cyclohexanecarboxamide; Homo sapiens [Corte 2015]
- trans-4-(aminomethyl)-N-[1-(1-oxido-5-phenylpyridin-3-yl)-2-phenylethyl]cyclohexanecarboxamide; Homo sapiens [Corte 2015]
- trans-4-(aminomethyl)-N-[1-(5-chloro-4-phenyl-1H-imidazol-2-yl)-2-phenylethyl]cyclohexanecarboxamide; Homo sapiens [Corte 2015]
- trans-4-(aminomethyl)-N-[1-(5-fluoro-4-phenylpyridin-2-yl)-2-phenylethyl]cyclohexanecarboxamide; Homo sapiens [Corte 2015]
- trans-4-(aminomethyl)-N-[1-(6-amino-4-phenylpyridin-2-yl)-2-phenylethyl]cyclohexanecarboxamide; Homo sapiens [Corte 2015]
- trans-4-(aminomethyl)-N-[1-(6-chloro-4-phenylpyridin-2-yl)-2-phenylethyl]cyclohexanecarboxamide; Homo sapiens [Corte 2015]
- trans-4-(aminomethyl)-N-[1-(6-hydroxy-4-phenylpyridin-2-yl)-2-phenylethyl]cyclohexanecarboxamide; Homo sapiens [Corte 2015]
- trans-4-(aminomethyl)-N-[1-(6-methoxy-4-phenylpyridin-2-yl)-2-phenylethyl]cyclohexanecarboxamide; Homo sapiens [Corte 2015]
- trans-4-(aminomethyl)-N-[1-(biphenyl-3-yl)-2-phenylethyl]cyclohexanecarboxamide; Homo sapiens [Corte 2015]
- trans-4-(aminomethyl)-N-[1-[6-(methylamino)-4-phenylpyridin-2-yl]-2-phenylethyl]cyclohexanecarboxamide; Homo sapiens [Corte 2015]
- trans-4-(aminomethyl)-N-[2-phenyl-1-(2-phenylpyridin-4-yl)ethyl]cyclohexanecarboxamide; Homo sapiens [Corte 2015]
- trans-4-(aminomethyl)-N-[2-phenyl-1-(4-phenyl-1H-imidazol-2-yl)ethyl]cyclohexanecarboxamide; Homo sapiens [Corte 2015]
- trans-4-(aminomethyl)-N-[2-phenyl-1-(4-phenylpyridin-2-yl)ethyl]cyclohexanecarboxamide; Homo sapiens [Corte 2015]
- trans-4-(aminomethyl)-N-[2-phenyl-1-(4-phenylpyrimidin-2-yl)ethyl]cyclohexanecarboxamide; Homo sapiens [Corte 2015]
- trans-4-(aminomethyl)-N-[2-phenyl-1-(5-phenylpyridin-3-yl)ethyl]cyclohexanecarboxamide; Homo sapiens [Corte 2015]
- trans-4-(aminomethyl)-N-[2-phenyl-1-(6-phenylpyridin-2-yl)ethyl]cyclohexanecarboxamide; Homo sapiens [Corte 2015]
- trans-4-(aminomethyl)-N-[2-phenyl-1-(6-phenylpyrimidin-4-yl)ethyl]cyclohexanecarboxamide; Homo sapiens [Corte 2015]
- trans-N-((S)-1-(4-(3-(2-amino-2-oxoethyl)phenyl)-1H-imidazol-2-yl)-2-phenylethyl)-4-(aminomethyl)cyclohexanecarboxamide; Homo sapiens [Hangeland 2014]
- trans-N-((S)-1-(4-(3-amino-1H-indazol-6-yl)-1H-imidazol-2-yl)-2-phenylethyl)-4-(aminomethyl)cyclohexanecarboxamide; Homo sapiens [Hangeland 2014]
- trans-N-((S)-1-(4-(3-amino-1H-indazol-6-yl)-5-chloro-1H-imidazol-2-yl)-2-phenylethyl)-4-(aminomethyl)cyclohexanecarboxamide (reversible enzyme inhibition); Homo sapiens [Hangeland 2014]
- trans-N-((S)-1-(4-(3-amino-1H-indazol-6-yl)-5-fluoro-1H-imidazol-2-yl)-2-phenylethyl)-4-(aminomethyl)cyclohexanecarboxamide; Homo sapiens [Hangeland 2014]
- trans-N-((S)-1-(4-(4-(2-amino-2-oxoethyl)phenyl)-1H-imidazol-2-yl)-2-phenylethyl)-4-(aminomethyl)cyclohexanecarboxamide; Homo sapiens [Hangeland 2014]
- trans-N-[(1S)-1-[4-(3-amino-1H-indazol-6-yl)-5-chloro-1H-imidazol-2-yl]-2-phenylethyl]-4-(aminomethyl)cyclohexanecarboxamide; Homo sapiens [Pinto 2015, Corte 2015]
- trans-N-[(1S)-1-[4-(3-amino-1H-indazol-6-yl)-5-chloro-1H-imidazol-2-yl]-2-phenylethyl]-4-methylcyclohexanecarboxamide; Homo sapiens [Pinto 2015]
- trans-N-[(1S)-1-[4-(3-amino-1H-indazol-6-yl)-5-chloro-1H-imidazol-2-yl]-2-phenylethyl]cyclohexane-1,4-dicarboxamide; Homo sapiens [Pinto 2015]
- trans-N-[1-[3-(3-amino-1H-indazol-6-yl)phenyl]-2-phenylethyl]-4-(aminomethyl)cyclohexanecarboxamide; Homo sapiens [Corte 2015]
- trans-N-[1-[4-(3-amino-1H-indazol-6-yl)-6-oxo-1,6-dihydropyridin-2-yl]-2-phenylethyl]-4-(aminomethyl)cyclohexanecarboxamide; Homo sapiens [Corte 2015]
- trans-N-[1-[4-(3-amino-1H-indazol-6-yl)pyridin-2-yl]-2-phenylethyl]-4-(aminomethyl)cyclohexanecarboxamide; Homo sapiens [Corte 2015]
- trans-N-[1-[5-(3-amino-1H-indazol-6-yl)-1H-imidazol-2-yl]-2-phenylethyl]-4-(aminomethyl)cyclohexanecarboxamide; Homo sapiens [Corte 2015]
- Zn2+ (partially); Homo sapiens [Kalwant 1991]

Ki:
- competition for platelet binding by the wild-type enzyme and mutants, overview; Homo sapiens [Miller 2007]
- second-order inhibition rate constants, wild-type and mutant enzymes with different inhibitors, overview; Homo sapiens [Rezaie 2006]
- 0.00000002 mM for methyl [(11S)-11-([(2E)-3-[5-chloro-2-(1H-tetrazol-1-yl)phenyl]prop-2-enoyl]amino)-6-fluoro-2-oxo-1,3,4,10,11,13-hexahydro-2H-5,9:15,12-di(azeno)-1,13-benzodiazacycloheptadecin-18-yl]carbamate (at 37°C, pH not specified in the publication); Homo sapiens [Wang 2017]
- 0.0000002 mM for 3'-[(2S,4R)-6-carbamimidoyl-4-methyl-4-phenyl-1,2,3,4-tetrahydroquinolin-2-yl]-4-carbamoyl-5'-[(3-methylbutanoyl)amino]biphenyl-2-carboxylic acid (at pH 7.4 and 37°C); Homo sapiens [Hangeland 2014]
- 0.0000003 mM for trans-N-((S)-1-(4-(3-amino-1H-indazol-6-yl)-5-fluoro-1H-imidazol-2-yl)-2-phenylethyl)-4-(aminomethyl)cyclohexanecarboxamide (at pH 7.4 and 37°C); Homo sapiens [Hangeland 2014]
- 0.00000031 mM for trans-N-[(1S)-1-[4-(3-amino-1H-indazol-6-yl)-5-chloro-1H-imidazol-2-yl]-2-phenylethyl]-4-(aminomethyl)cyclohexanecarboxamide (at 25°C, pH not specified in the publication); Homo sapiens [Pinto 2015]
- 0.00000031 mM for trans-N-[(1S)-1-[4-(3-amino-1H-indazol-6-yl)-5-chloro-1H-imidazol-2-yl]-2-phenylethyl]-4-(aminomethyl)cyclohexanecarboxamide (pH and temperature not specified in the publication); Homo sapiens [Corte 2015]
- 0.00000032 mM for methyl [(11S)-11-([(2E)-3-[5-chloro-2-(1H-tetrazol-1-yl)phenyl]prop-2-enoyl]amino)-2-oxo-1,3,4,10,11,13-hexahydro-2H-5,9:15,12-di(azeno)-1,13-benzodiazacycloheptadecin-18-yl]carbamate (at 37°C, pH not specified in the publication); Homo sapiens [Wang 2017]
- 0.00000053 mM for methyl [(11S)-11-([(2E)-3-[5-chloro-2-(1H-tetrazol-1-yl)phenyl]prop-2-enoyl]amino)-6-fluoro-2-oxo-1,3,4,10,11,13-hexahydro-2H-15,12-(azeno)-5,9-(metheno)-1,13-benzodiazacycloheptadecin-18-yl]carbamate (at 37°C, pH not specified in the publication); Homo sapiens [Wang 2017]
- 0.00000081 mM for protease nexin-2 (in 50 mM Tris, 150 mM NaCl, 5 mM CaCl2, 0.1% (w/v) bovine serum albumin, pH 7.5, at 37°C); Homo sapiens [Navaneetham 2010]
- 0.00000081 mM for protease nexin-2 mutant M17A (in 50 mM Tris, 150 mM NaCl, 5 mM CaCl2, 0.1% (w/v) bovine serum albumin, pH 7.5, at 37°C); Homo sapiens [Navaneetham 2010]
- 0.00000093 mM for protease nexin-2 mutant S19A (in 50 mM Tris, 150 mM NaCl, 5 mM CaCl2, 0.1% (w/v) bovine serum albumin, pH 7.5, at 37°C); Homo sapiens [Navaneetham 2010]
- 0.000001 mM for protease nexin 2 (mutant enzyme E98A, in 50 mM Tris-HCl, 150 mM NaCl, 5 mM CaCl2, 0.5% (w/v) bovine serum albumin, pH 7.3, at 37°C); Homo sapiens [Su 2011]
- 0.00000103 mM for N-[(1S)-1-[4-(3-amino-1H-indazol-6-yl)-5-chloro-1H-imidazol-2-yl]-2-phenylethyl]-4-(aminomethyl)-2-fluorobenzamide (at 25°C, pH not specified in the publication); Homo sapiens [Pinto 2015]
- 0.0000011 mM for protease nexin 2 (mutant enzyme E98V, in 50 mM Tris-HCl, 150 mM NaCl, 5 mM CaCl2, 0.5% (w/v) bovine serum albumin, pH 7.3, at 37°C); Homo sapiens [Su 2011]
- 0.00000116 mM for N-[(1S)-1-[4-(3-amino-1H-indazol-6-yl)-5-chloro-1H-imidazol-2-yl]-2-phenylethyl]-4-(aminomethyl)benzamide (at 25°C, pH not specified in the publication); Homo sapiens [Pinto 2015]
- 0.0000012 mM for (2E)-N-[(1S)-1-[4-(3-amino-1H-indazol-6-yl)-5-chloro-1H-imidazol-2-yl]-2-phenylethyl]-3-[5-chloro-2-(1H-tetrazol-1-yl)phenyl]prop-2-enamide (at 25°C, pH not specified in the publication); Homo sapiens [Pinto 2015]
- 0.0000013 mM for protease nexin 2 (mutant enzyme R3704A, in 50 mM Tris-HCl, 150 mM NaCl, 5 mM CaCl2, 0.5% (w/v) bovine serum albumin, pH 7.3, at 37°C); Homo sapiens [Su 2011]
- 0.0000013 mM for protease nexin 2 (mutant enzyme Y143A, in 50 mM Tris-HCl, 150 mM NaCl, 5 mM CaCl2, 0.5% (w/v) bovine serum albumin, pH 7.3, at 37°C); Homo sapiens [Su 2011]
- 0.0000014 mM for protease nexin 2 (mutant enzyme I151A, in 50 mM Tris-HCl, 150 mM NaCl, 5 mM CaCl2, 0.5% (w/v) bovine serum albumin, pH 7.3, at 37°C); Homo sapiens [Su 2011]
- 0.00000149 mM for N-[(1S)-1-[4-(3-amino-1H-indazol-6-yl)-5-chloro-1H-imidazol-2-yl]-2-phenylethyl]-1-(3-aminopropyl)cyclohexanecarboxamide (at 25°C, pH not specified in the publication); Homo sapiens [Pinto 2015]
- 0.0000015 mM for methyl [(11S)-11-([(2E)-3-[5-chloro-2-(1H-tetrazol-1-yl)phenyl]prop-2-enoyl]amino)-2-oxo-1,3,4,10,11,13-hexahydro-2H-15,12-(azeno)-5,9-(metheno)-1,13-benzodiazacycloheptadecin-18-yl]carbamate (at 37°C, pH not specified in the publication); Homo sapiens [Wang 2017]
- 0.0000015 mM for N-[(1S)-1-[4-(3-amino-1H-indazol-6-yl)-5-chloro-1H-imidazol-2-yl]-2-phenylethyl]-N2-[5-chloro-2-(1H-tetrazol-1-yl)phenyl]glycinamide (at 25°C, pH not specified in the publication); Homo sapiens [Pinto 2015]
- 0.0000015 mM for protease nexin 2 (mutant enzyme K192Q, in 50 mM Tris-HCl, 150 mM NaCl, 5 mM CaCl2, 0.5% (w/v) bovine serum albumin, pH 7.3, at 37°C); Homo sapiens [Su 2011]
- 0.0000015 mM for protease nexin 2 (wild type enzyme, in 50 mM Tris-HCl, 150 mM NaCl, 5 mM CaCl2, 0.5% (w/v) bovine serum albumin, pH 7.3, at 37°C); Homo sapiens [Su 2011]
- 0.0000019 mM for methyl (4-[5-chloro-2-[(1S)-1-([3-[5-chloro-2-(1H-tetrazol-1-yl)phenyl]propanoyl]amino)-2-phenylethyl]-1H-imidazol-4-yl]phenyl)carbamate (at 25°C, pH not specified in the publication); Homo sapiens [Pinto 2015]
- 0.00000215 mM for 1-amino-N-[(1S)-1-[4-(3-amino-1H-indazol-6-yl)-5-chloro-1H-imidazol-2-yl]-2-phenylethyl]-5,6,7,8-tetrahydroisoquinoline-6-carboxamide (at 25°C, pH not specified in the publication); Homo sapiens [Pinto 2015]
- 0.0000027 mM for methyl (4-[5-chloro-2-[(1S)-1-([(2E)-3-[5-chloro-2-(1H-tetrazol-1-yl)phenyl]prop-2-enoyl]amino)-2-phenylethyl]-1H-imidazol-4-yl]phenyl)carbamate (at 25°C, pH not specified in the publication); Homo sapiens [Pinto 2015]
- 0.00000283 mM for protease nexin-2 mutant R20A (in 50 mM Tris, 150 mM NaCl, 5 mM CaCl2, 0.1% (w/v) bovine serum albumin, pH 7.5, at 37°C); Homo sapiens [Navaneetham 2010]
- 0.00000296 mM for protease nexin-2 mutant P13A (in 50 mM Tris, 150 mM NaCl, 5 mM CaCl2, 0.1% (w/v) bovine serum albumin, pH 7.5, at 37°C); Homo sapiens [Navaneetham 2010]
- 0.000003 mM for trans-N-((S)-1-(4-(3-amino-1H-indazol-6-yl)-1H-imidazol-2-yl)-2-phenylethyl)-4-(aminomethyl)cyclohexanecarboxamide (at pH 7.4 and 37°C); Homo sapiens [Hangeland 2014]
- 0.000003 mM for trans-N-((S)-1-(4-(3-amino-1H-indazol-6-yl)-5-chloro-1H-imidazol-2-yl)-2-phenylethyl)-4-(aminomethyl)cyclohexanecarboxamide (at pH 7.4 and 37°C); Homo sapiens [Hangeland 2014]
- 0.0000032 mM for trans-N-[1-[5-(3-amino-1H-indazol-6-yl)-1H-imidazol-2-yl]-2-phenylethyl]-4-(aminomethyl)cyclohexanecarboxamide (pH and temperature not specified in the publication); Homo sapiens [Corte 2015]
- 0.0000034 mM for methyl (4-[5-chloro-2-[(1S)-1-([N-[5-chloro-2-(1H-tetrazol-1-yl)phenyl]glycyl]amino)-2-phenylethyl]-1H-imidazol-4-yl]phenyl)carbamate (at 25°C, pH not specified in the publication); Homo sapiens [Pinto 2015]
- 0.0000037 mM for trans-N-[1-[4-(3-amino-1H-indazol-6-yl)-6-oxo-1,6-dihydropyridin-2-yl]-2-phenylethyl]-4-(aminomethyl)cyclohexanecarboxamide (pH and temperature not specified in the publication); Homo sapiens [Corte 2015]
- 0.000004 mM for 4-(2-((S)-1-(trans-4-(aminomethyl)cyclohexanecarboxamido)-2-phenylethyl)-5-chloro-1H-imidazol-4-yl)-benzamide (at pH 7.4 and 37°C); Homo sapiens [Hangeland 2014]
- 0.0000041 mM for basic pancreatic trypsin inhibitor mutant K15R (in 50 mM Tris, 150 mM NaCl, 5 mM CaCl2, 0.1% (w/v) bovine serum albumin, pH 7.5, at 37°C); Homo sapiens [Navaneetham 2010]
- 0.0000047 mM for protease nexin 2 (mutant enzyme K192A, in 50 mM Tris-HCl, 150 mM NaCl, 5 mM CaCl2, 0.5% (w/v) bovine serum albumin, pH 7.3, at 37°C); Homo sapiens [Su 2011]
- 0.00000492 mM for protease nexin-2 mutant F34A (in 50 mM Tris, 150 mM NaCl, 5 mM CaCl2, 0.1% (w/v) bovine serum albumin, pH 7.5, at 37°C); Homo sapiens [Navaneetham 2010]
- 0.000005 mM for (2E)-N-[(1S)-1-[4-(3-amino-1H-indazol-6-yl)-1H-imidazol-2-yl]-2-phenylethyl]-3-[5-chloro-2-(1H-tetrazol-1-yl)phenyl]prop-2-enamide (at 25°C, pH not specified in the publication); Homo sapiens [Pinto 2015]
- 0.0000058 mM for 1-[(1S)-1-[4-(3-amino-1H-indazol-6-yl)-5-chloro-1H-imidazol-2-yl]-2-phenylethyl]-3-[2-(aminomethyl)-5-chlorobenzyl]urea (at 25°C, pH not specified in the publication); Homo sapiens [Pinto 2015]
- 0.0000058 mM for methyl (4-[5-chloro-2-[(1S)-1-([(2E)-3-[5-chloro-2-(1H-tetrazol-1-yl)phenyl]prop-2-enoyl]amino)-2-phenylethyl]-1H-imidazol-4-yl]phenyl)carbamate (at 37°C, pH not specified in the publication); Homo sapiens [Wang 2017]
- 0.0000067 mM for methyl (4-[2-[(1S)-1-([(2E)-3-[5-chloro-2-(1H-tetrazol-1-yl)phenyl]prop-2-enoyl]amino)-2-phenylethyl]-1H-imidazol-4-yl]phenyl)carbamate (at 25°C, pH not specified in the publication); Homo sapiens [Pinto 2015]
- 0.0000082 mM for methyl [(5S)-2-chloro-5-([(2E)-3-[5-chloro-2-(1H-tetrazol-1-yl)phenyl]prop-2-enoyl]amino)-5,6,12,13,14,15-hexahydro-3H-1,4-(azeno)-7,11-(metheno)-3-benzazacycloheptadecin-17-yl]carbamate (at 25°C, pH not specified in the publication); Homo sapiens [Wang 2017]
- 0.000009 mM for 4-(2-((S)-1-(trans-4-(aminomethyl)cyclohexanecarboxamido)-2-phenylethyl)-5-bromo-1H-imidazol-4-yl)-benzamide (at pH 7.4 and 37°C); Homo sapiens [Hangeland 2014]
- 0.0000113 mM for protease nexin-2 mutant R15K (in 50 mM Tris, 150 mM NaCl, 5 mM CaCl2, 0.1% (w/v) bovine serum albumin, pH 7.5, at 37°C); Homo sapiens [Navaneetham 2010]
- 0.000012 mM for trans-4-(aminomethyl)-N-[1-(5-chloro-4-phenyl-1H-imidazol-2-yl)-2-phenylethyl]cyclohexanecarboxamide (pH and temperature not specified in the publication); Homo sapiens [Corte 2015]
- 0.000013 mM for trans-N-[1-[4-(3-amino-1H-indazol-6-yl)pyridin-2-yl]-2-phenylethyl]-4-(aminomethyl)cyclohexanecarboxamide (pH and temperature not specified in the publication); Homo sapiens [Corte 2015]
- 0.000017 mM for methyl [(9S)-12-chloro-9-([(2E)-3-[5-chloro-2-(1H-tetrazol-1-yl)phenyl]prop-2-enoyl]amino)-3-oxo-1,2,3,8,9,11-hexahydro-13,10-(azeno)-4,7-etheno-2,11-benzodiazacyclopentadecin-16-yl]carbamate (at 25°C, pH not specified in the publication); Homo sapiens [Wang 2017]
- 0.000019 mM for 1-amino-N-[(1S)-1-[4-(3-amino-1H-indazol-6-yl)-5-chloro-1H-imidazol-2-yl]-2-phenylethyl]isoquinoline-6-carboxamide (at 25°C, pH not specified in the publication); Homo sapiens [Pinto 2015]
- 0.000021 mM for trans-N-[1-[3-(3-amino-1H-indazol-6-yl)phenyl]-2-phenylethyl]-4-(aminomethyl)cyclohexanecarboxamide (pH and temperature not specified in the publication); Homo sapiens [Corte 2015]
- 0.0000211 mM for 4-aminobenzamidine (mutant enzyme Y143A, in 50 mM Tris-HCl, 150 mM NaCl, 5 mM CaCl2, 0.5% (w/v) bovine serum albumin, pH 7.3, at 37°C); Homo sapiens [Su 2011]
- 0.000023 mM for 1-[(1S)-1-[4-(3-amino-1H-indazol-6-yl)-5-chloro-1H-imidazol-2-yl]-2-phenylethyl]-3-(3-chloro-2,6-difluorobenzyl)urea (at 25°C, pH not specified in the publication); Homo sapiens [Pinto 2015]
- 0.0000245 mM for 4-aminobenzamidine (mutant enzyme K192E, in 50 mM Tris-HCl, 150 mM NaCl, 5 mM CaCl2, 0.5% (w/v) bovine serum albumin, pH 7.3, at 37°C); Homo sapiens [Su 2011]
- 0.00003 mM for 4-(2-((S)-1-(trans-4-(aminomethyl)cyclohexanecarboxamido)-2-phenylethyl)-1H-imidazol-4-yl)benzamide (at pH 7.4 and 37°C); Homo sapiens [Hangeland 2014]
- 0.00003 mM for 4-(2-((S)-1-(trans-4-(aminomethyl)cyclohexanecarboxamido)-2-phenylethyl)-5-fluoro-1H-imidazol-4-yl)-benzamide (at pH 7.4 and 37°C); Homo sapiens [Hangeland 2014]
- 0.000031 mM for 1-[(1S)-1-[4-(3-amino-1H-indazol-6-yl)-5-chloro-1H-imidazol-2-yl]-2-phenylethyl]-3-(5-chloro-2-fluorobenzyl)urea (at 25°C, pH not specified in the publication); Homo sapiens [Pinto 2015]
- 0.0000362 mM for 4-aminobenzamidine (mutant enzyme R3704A, in 50 mM Tris-HCl, 150 mM NaCl, 5 mM CaCl2, 0.5% (w/v) bovine serum albumin, pH 7.3, at 37°C); Homo sapiens [Su 2011]
- 0.0000396 mM for 4-aminobenzamidine (mutant enzyme E98V, in 50 mM Tris-HCl, 150 mM NaCl, 5 mM CaCl2, 0.5% (w/v) bovine serum albumin, pH 7.3, at 37°C); Homo sapiens [Su 2011]
- 0.0000416 mM for 4-aminobenzamidine (mutant enzyme E98A, in 50 mM Tris-HCl, 150 mM NaCl, 5 mM CaCl2, 0.5% (w/v) bovine serum albumin, pH 7.3, at 37°C); Homo sapiens [Su 2011]
- 0.0000419 mM for 4-aminobenzamidine (mutant enzyme Y5901V, in 50 mM Tris-HCl, 150 mM NaCl, 5 mM CaCl2, 0.5% (w/v) bovine serum albumin, pH 7.3, at 37°C); Homo sapiens [Su 2011]
- 0.000046 mM for N-[(1S)-1-[4-(3-amino-1H-indazol-6-yl)-5-chloro-1H-imidazol-2-yl]-2-phenylethyl]-N2-[5-chloro-2-(4H-1,2,4-triazol-4-yl)phenyl]glycinamide (at 25°C, pH not specified in the publication); Homo sapiens [Pinto 2015]
- 0.0000497 mM for 4-aminobenzamidine (mutant enzyme Y5901A, in 50 mM Tris-HCl, 150 mM NaCl, 5 mM CaCl2, 0.5% (w/v) bovine serum albumin, pH 7.3, at 37°C); Homo sapiens [Su 2011]
- 0.0000513 mM for 4-aminobenzamidine (wild type enzyme, in 50 mM Tris-HCl, 150 mM NaCl, 5 mM CaCl2, 0.5% (w/v) bovine serum albumin, pH 7.3, at 37°C); Homo sapiens [Su 2011]
- 0.000053 mM for 1-[(1S)-1-[4-(3-amino-1H-indazol-6-yl)-5-chloro-1H-imidazol-2-yl]-2-phenylethyl]-3-(5-chloro-2-methylbenzyl)urea (at 25°C, pH not specified in the publication); Homo sapiens [Pinto 2015]
- 0.000054 mM for 1-[(1S)-1-[4-(3-amino-1H-indazol-6-yl)-5-chloro-1H-imidazol-2-yl]-2-phenylethyl]-3-(3-chlorobenzyl)urea (at 25°C, pH not specified in the publication); Homo sapiens [Pinto 2015]
- 0.000057 mM for 1-[(1S)-1-[4-(3-amino-1H-indazol-6-yl)-5-chloro-1H-imidazol-2-yl]-2-phenylethyl]-3-(3-chloro-2-fluorobenzyl)urea (at 25°C, pH not specified in the publication); Homo sapiens [Pinto 2015]
- 0.000058 mM for 3-amino-N-[(1S)-1-[4-(3-amino-1H-indazol-6-yl)-5-chloro-1H-imidazol-2-yl]-2-phenylethyl]-1H-indazole-6-carboxamide (at 25°C, pH not specified in the publication); Homo sapiens [Pinto 2015]
- 0.000065 mM for N-[(1S)-1-[4-(3-amino-1H-indazol-6-yl)-5-chloro-1H-imidazol-2-yl]-2-phenylethyl]-2,6-difluoro-4-methoxybenzamide (at 25°C, pH not specified in the publication); Homo sapiens [Pinto 2015]
- 0.000068 mM for trans-N-[(1S)-1-[4-(3-amino-1H-indazol-6-yl)-5-chloro-1H-imidazol-2-yl]-2-phenylethyl]-4-methylcyclohexanecarboxamide (at 25°C, pH not specified in the publication); Homo sapiens [Pinto 2015]

References:
[Zhang 1997] Zhang, Y.; Scandura, J.M.; Van Nostrand, W.E.; Walsh, P.N. The mechanism by which heparin promotes the inhibition of coagulation factor XIa by protease nexin-2 (1997), J. Biol. Chem., 272, 26139-26144.
[Kalwant 1991] Kalwant, S.; Porter, A.G. Purification and characterization of human brain prolyl endopeptidase (1991), Biochem. J., 276, 237-244.
[Badellino 2000] Badellino, K.O.; Walsh, P.N. Protease nexin II interactions with coagulation factor XIa are contained within the Kunitz protease inhibitor domain of protease nexin II and the factor XIa catalytic domain (2000), Biochemistry, 39, 4769-4777.
[Baird 2002] Baird, T.R.; Walsh, P.N. The interaction of factor XIa with activated platelets but not endothelial cells promotes the activation of factor IX in the consolidation phase of blood coagulation (2002), J. Biol. Chem., 277, 38462-38467.
[Ogawa 2005] Ogawa, T.; Verhamme, I.M.; Sun, M.F.; Bock, P.E.; Gailani, D. Exosite-mediated substrate recognition of factor IX by factor XIa. The factor XIa heavy chain is required for initial recognition of factor IX (2005), J. Biol. Chem., 280, 23523-23530.
[Jin 2005b] Jin, L.; Pandey, P.; Babine, R.E.; Gorga, J.C.; Seidl, K.J.; Gelfand, E.; Weaver, D.T.; Abdel-Meguid, S.S.; Strickler, J.E. Crystal structures of the FXIa catalytic domain in complex with ecotin mutants reveal substrate-like interactions (2005), J. Biol. Chem., 280, 4704-4712.
[Rezaie 2006] Rezaie, A.R.; Sun, M.F.; Gailani, D. Contributions of basic amino acids in the autolysis loop of factor XIa to serpin specificity (2006), Biochemistry, 45, 9427-9433.
[Miller 2007] Miller, T.N.; Sinha, D.; Baird, T.R.; Walsh, P.N. A catalytic domain exosite (Cys527-Cys542) in factor XIa mediates binding to a site on activated platelets (2007), Biochemistry, 46, 14450-14460.
[Sinha 2007] Sinha, D.; Marcinkiewicz, M.; Navaneetham, D.; Walsh, P.N. Macromolecular substrate-binding exosites on both the heavy and light chains of factor XIa mediate the formation of the Michaelis complex required for factor IX-activation (2007), Biochemistry, 46, 9830-9839.
[Lin 2006] Lin, J.; Deng, H.; Jin, L.; Pandey, P.; Quinn, J.; Cantin, S.; Rynkiewicz, M.J.; Gorga, J.C.; Bibbins, F.; Celatka, C.A.; Nagafuji, P.; Bannister, T.D.; Meyers, H.V.; Babine, R.E.; Hayward, N.J.; Weaver, D.; Benjamin, H.; Stassen, F.; Abdel-Meguid, S.S.; Strickler, J.E. Design, synthesis, and biological evaluation of peptidomimetic inhibitors of factor XIa as novel anticoagulants (2006), J. Med. Chem., 49, 7781-7791.
[Hanessian 2010] Hanessian, S.; Larsson, A.; Fex, T.; Knecht, W.; Blomberg, N. Design and synthesis of macrocyclic indoles targeting blood coagulation cascade Factor XIa (2010), Bioorg. Med. Chem. Lett., 20, 6925-6928.
[Navaneetham 2010] Navaneetham, D.; Sinha, D.; Walsh, P.N. Mechanisms and specificity of factor XIa and trypsin inhibition by protease nexin 2 and basic pancreatic trypsin inhibitor (2010), J. Biochem., 148, 467-479.
[Su 2011] Su, Y.C.; Miller, T.N.; Navaneetham, D.; Schoonmaker, R.T.; Sinha, D.; Walsh, P.N. The role of factor XIa (FXIa) catalytic domain exosite residues in substrate catalysis and inhibition by the Kunitz protease inhibitor domain of protease nexin 2 (2011), J. Biol. Chem., 286, 31904-31914.
[Fradera 2012] Fradera, X.; Kazemier, B.; Carswell, E.; Cooke, A.; Oubrie, A.; Hamilton, W.; Dempster, M.; Krapp, S.; Nagel, S.; Jestel, A. High-resolution crystal structures of factor XIa coagulation factor in complex with nonbasic high-affinity synthetic inhibitors (2012), Acta Crystallogr. Sect. F, 68, 404-408.
[Pinto 2015] Pinto, D.J.; Smallheer, J.M.; Corte, J.R.; Austin, E.J.; Wang, C.; Fang, T.; Smith, L.M.; Rossi, K.A.; Rendina, A.R.; Bozarth, J.M.; Zhang, G.; Wei, A.; Ramamurthy, V.; Sheriff, S.; Myers, J.E.; Morin, P.E.; Luettgen, J.M.; Seiffert, D.A.; Quan, M.L.; Wexler, R.R. Structure-based design of inhibitors of coagulation factor XIa with novel P1 moieties (2015), Bioorg. Med. Chem. Lett., 25, 1635-1642.
[Corte 2015] Corte, J.; Fang, T.; Hangeland, J.; Friends, T.; Rendina, A.; Luettgen, J.; Bozarth, J.; Barbera, F.; Rossi, K.; Wei, A.; Ramamurthy, V.; Morin, P.; Seiffert, D.; Wexler, R.; Quan, M. Pyridine and pyridinone-based factor XIa inhibitors (2015), Bioorg. Med. Chem. Lett., 25, 925-930.
[Cho 2013] Cho, J.; Kim, J.; Jung, S.; Kang, N. Characterization of binding mode for human coagulation factor XI (FXI) inhibitors (2013), Bull. Korean Chem. Soc., 34, 1212-1220.
[Argade 2014] Argade, M.D.; Mehta, A.Y.; Sarkar, A.; Desai, U.R. Allosteric inhibition of human factor XIa: discovery of monosulfated benzofurans as a class of promising inhibitors (2014), J. Med. Chem., 57, 3559-3569.
[Hangeland 2014] Hangeland, J.J.; Friends, T.J.; Rossi, K.A.; Smallheer, J.M.; Wang, C.; Sun, Z.; Corte, J.R.; Fang, T.; Wong, P.C.; Rendina, A.R.; Barbera, F.A.; Bozarth, J.M.; Luettgen, J.M.; Watson, C.A.; Zhang, G.; Wei, A.; Ramamurthy, V.; Morin, P.E.; Bisacchi, G.S.; Subramaniam, S.; Arunachalam, P.; Mathur, A.; Seiffert, D. Phenylimidazoles as potent and selective inhibitors of coagulation factor XIa with in vivo antithrombotic activity (2014), J. Med. Chem., 57, 9915-9932.
[Wang 2017] Wang, C.; Corte, J.R.; Rossi, K.A.; Bozarth, J.M.; Wu, Y.; Sheriff, S.; Myers, J.E.; Luettgen, J.M.; Seiffert, D.A.; Wexler, R.R.; Quan, M.L. Macrocyclic factor XIa inhibitors (2017), Bioorg. Med. Chem. Lett., 27, 4056-4060 .
[Ge 2018] Ge, X.; Yamaguchi, Y.; Zhao, L.; Bury, L.; Gresele, P.; Berube, C.; Leung, L.L.; Morser, J. Prochemerin cleavage by factor XIa links coagulation and inflammation (2018), Blood, 131, 353-364 .
[Al-Horani 2015] Al-Horani, R.A.; Gailani, D.; Desai, U.R. Allosteric inhibition of factor XIa. Sulfated non-saccharide glycosaminoglycan mimetics as promising anticoagulants (2015), Thromb. Res., 136, 379-387 .